References for The Gephyrin (GPHN) Family (TC 8.A.176)

Dejanovic, B., M. Semtner, S. Ebert, T. Lamkemeyer, F. Neuser, B. Lüscher, J.C. Meier, and G. Schwarz. (2014). Palmitoylation of gephyrin controls receptor clustering and plasticity of GABAergic synapses. PLoS Biol 12: e1001908.
Dejanovic, B., T. Djémié, N. Grünewald, A. Suls, V. Kress, F. Hetsch, D. Craiu, M. Zemel, P. Gormley, D. Lal, , C.T. Myers, H.C. Mefford, A. Palotie, I. Helbig, J.C. Meier, P. De Jonghe, S. Weckhuysen, and G. Schwarz. (2015). Simultaneous impairment of neuronal and metabolic function of mutated gephyrin in a patient with epileptic encephalopathy. EMBO Mol Med 7: 1580-1594.
Kasaragod, V.B. and H. Schindelin. (2019). Structure of Heteropentameric GABA Receptors and Receptor-Anchoring Properties of Gephyrin. Front Mol Neurosci 12: 191.
Pizzarelli, R., M. Griguoli, P. Zacchi, E.M. Petrini, A. Barberis, A. Cattaneo, and E. Cherubini. (2020). Tuning GABAergic Inhibition: Gephyrin Molecular Organization and Functions. Neuroscience 439: 125-136.
Schrader, N., E.Y. Kim, J. Winking, J. Paulukat, H. Schindelin, and G. Schwarz. (2004). Biochemical characterization of the high affinity binding between the glycine receptor and gephyrin. J. Biol. Chem. 279: 18733-18741.